Anhydro-N-acetylmuramic acid kinase (anmK, UniProt A6UZG7)

Organism: Pseudomonas paraeruginosa PA7
EC: 2.7.1.170

Function
Catalyzes the specific phosphorylation of 1,6-anhydro-N-acetylmuramic acid (anhMurNAc) with the simultaneous cleavage of the 1,6-anhydro ring, generating MurNAc-6-P. Is required for the utilization of anhMurNAc either imported from the medium or derived from its own cell wall murein, and thus plays a role in cell wall recycling.

Reactions catalysed
Adenosine triphosphate + Water + 1,6-Anhydro-N-acetylmuramate <=> Adenosine diphosphate + MurNAc-6-P
1,6-anhydro-N-acetyl-β-muramate + Adenosine triphosphate + Water => N-Acetylmuramate 6-phosphate + Adenosine diphosphate + Hydrogen Ion